Candidate Homo sapiens genes, from OCR of the figure and alias matching: NRG1, NRG2, CDC42, TPK1

Caption: The ellipses are proteins; the rectangles are genes; and the triangles are metabolites. The linkage between shapes: sharp-end arrows indicate stimulation, T-end arrows indicate inhibition, and wavy lines indicate association. The information were extracted from Science Signaling Database of Cell Signaling and KEGG database . The white ellipses are five of the eight kinases selected to be mutated in our experiments.
Paper: Towards Systematic Discovery of Signaling Networks in Budding Yeast Filamentous Growth Stress Response Using Interventional Phosphorylation Data. Yan Zhang, et al. PLoS Comput Biol. 2013 Jun;9(6):e1003077. PMC3694812, Figure 1
Pathway figure: Towards Systematic Discovery of Signaling Networks in Budding Yeast Filamentous Growth Stress Response Using Interventional Phosphorylation Data
